Curated chemical-gene interactions, Comparative Toxicogenomics Database (part 11 of 14)
Organism: Homo sapiens

- [[Gasoline co-treated with 1-Butanol] results in increased abundance of [Particulate Matter co-treated with the compound]] which results in increased expression of RHOB mRNA (PMID 29432896)
- [[Gasoline co-treated with isobutyl alcohol] results in increased abundance of [Particulate Matter co-treated with the compound]] which results in increased expression of RHOB mRNA (PMID 29432896)
- [[Gasoline co-treated with 1-Butanol] results in increased abundance of [Particulate Matter co-treated with the compound]] which results in increased expression of RHOD mRNA (PMID 29432896)
- [[Gasoline co-treated with Ethanol] results in increased abundance of [Particulate Matter co-treated with the compound]] which results in increased expression of RHOD mRNA (PMID 29432896)
- [[Gasoline co-treated with isobutyl alcohol] results in increased abundance of [Particulate Matter co-treated with the compound]] which results in decreased expression of RHOQ mRNA (PMID 29432896)
- [[Gasoline co-treated with isobutyl alcohol] results in increased abundance of [Particulate Matter co-treated with the compound]] which results in decreased expression of RNASET2 mRNA (PMID 29432896)
- [[Gasoline co-treated with 1-Butanol] results in increased abundance of [Particulate Matter co-treated with the compound]] which results in decreased expression of RND3 mRNA (PMID 29432896)
- [[Gasoline co-treated with 1-Butanol] results in increased abundance of [Particulate Matter co-treated with the compound]] which results in decreased expression of RNF115 mRNA (PMID 29432896)
- [[Gasoline co-treated with 1-Butanol] results in increased abundance of [Particulate Matter co-treated with the compound]] which results in increased expression of RNF126 mRNA (PMID 29432896)
- [[Gasoline co-treated with Ethanol] results in increased abundance of [Particulate Matter co-treated with the compound]] which results in increased expression of RNF126 mRNA (PMID 29432896)
- [[Gasoline co-treated with isobutyl alcohol] results in increased abundance of [Particulate Matter co-treated with the compound]] which results in increased expression of RNF126 mRNA (PMID 29432896)
- [[Gasoline co-treated with 1-Butanol] results in increased abundance of [Particulate Matter co-treated with the compound]] which results in increased expression of RNF19B mRNA (PMID 29432896)
- [[Gasoline co-treated with isobutyl alcohol] results in increased abundance of [Particulate Matter co-treated with the compound]] which results in increased expression of RNF20 mRNA (PMID 29432896)
- [[Gasoline co-treated with 1-Butanol] results in increased abundance of [Particulate Matter co-treated with the compound]] which results in decreased expression of RNFT2 mRNA (PMID 29432896)
- [[Gasoline co-treated with Ethanol] results in increased abundance of [Particulate Matter co-treated with the compound]] which results in decreased expression of RNFT2 mRNA (PMID 29432896)
- [Gasoline results in increased abundance of [Particulate Matter co-treated with the compound]] which results in decreased expression of RNFT2 mRNA (PMID 29432896)
- [[Gasoline co-treated with 1-Butanol] results in increased abundance of [Particulate Matter co-treated with the compound]] which results in increased expression of RNH1 mRNA (PMID 29432896)
- [[Gasoline co-treated with isobutyl alcohol] results in increased abundance of [Particulate Matter co-treated with the compound]] which results in increased expression of RNH1 mRNA (PMID 29432896)
- [[Gasoline co-treated with isobutyl alcohol] results in increased abundance of [Particulate Matter co-treated with the compound]] which results in increased expression of RNU1-1 mRNA (PMID 29432896)
- [[Gasoline co-treated with isobutyl alcohol] results in increased abundance of [Particulate Matter co-treated with the compound]] which results in decreased expression of RNU6-1 mRNA (PMID 29432896)
- [[Gasoline co-treated with Ethanol] results in increased abundance of [Particulate Matter co-treated with the compound]] which results in decreased expression of RNU6-15P mRNA (PMID 29432896)
- [[Gasoline co-treated with isobutyl alcohol] results in increased abundance of [Particulate Matter co-treated with the compound]] which results in decreased expression of RNU6-15P mRNA (PMID 29432896)
- [Gasoline results in increased abundance of [Particulate Matter co-treated with the compound]] which results in decreased expression of RNU6-15P mRNA (PMID 29432896)
- [[Gasoline co-treated with Ethanol] results in increased abundance of [Particulate Matter co-treated with the compound]] which results in decreased expression of RNY1 mRNA (PMID 29432896)
- [[Gasoline co-treated with isobutyl alcohol] results in increased abundance of [Particulate Matter co-treated with the compound]] which results in decreased expression of RNY1 mRNA (PMID 29432896)
- [Gasoline results in increased abundance of [Particulate Matter co-treated with the compound]] which results in decreased expression of RNY1 mRNA (PMID 29432896)
- [[Gasoline co-treated with Ethanol] results in increased abundance of [Particulate Matter co-treated with the compound]] which results in increased expression of RPL10A mRNA (PMID 29432896)
- [[Gasoline co-treated with isobutyl alcohol] results in increased abundance of [Particulate Matter co-treated with the compound]] which results in increased expression of RPL10A mRNA (PMID 29432896)
- [[Gasoline co-treated with 1-Butanol] results in increased abundance of [Particulate Matter co-treated with the compound]] which results in increased expression of RPL10P9 mRNA (PMID 29432896)
- [[Gasoline co-treated with Ethanol] results in increased abundance of [Particulate Matter co-treated with the compound]] which results in increased expression of RPL10P9 mRNA (PMID 29432896)
- [[Gasoline co-treated with isobutyl alcohol] results in increased abundance of [Particulate Matter co-treated with the compound]] which results in increased expression of RPL10P9 mRNA (PMID 29432896)
- [Gasoline results in increased abundance of [Particulate Matter co-treated with the compound]] which results in increased expression of RPL10P9 mRNA (PMID 29432896)
- [[Gasoline co-treated with isobutyl alcohol] results in increased abundance of [Particulate Matter co-treated with the compound]] which results in decreased expression of RPL12P32 mRNA (PMID 29432896)
- [[Gasoline co-treated with Ethanol] results in increased abundance of [Particulate Matter co-treated with the compound]] which results in increased expression of RPL13 mRNA (PMID 29432896)
- [[Gasoline co-treated with 1-Butanol] results in increased abundance of [Particulate Matter co-treated with the compound]] which results in decreased expression of RPL15P17 mRNA (PMID 29432896)
- [Gasoline results in increased abundance of [Particulate Matter co-treated with the compound]] which results in decreased expression of RPL15P17 mRNA (PMID 29432896)
- [Gasoline results in increased abundance of [Particulate Matter co-treated with the compound]] which results in decreased expression of RPL15P20 mRNA (PMID 29432896)
- [Gasoline results in increased abundance of [Particulate Matter co-treated with the compound]] which results in decreased expression of RPL17P33 mRNA (PMID 29432896)
- [[Gasoline co-treated with Ethanol] results in increased abundance of [Particulate Matter co-treated with the compound]] which results in decreased expression of RPL17P7 mRNA (PMID 29432896)
- [[Gasoline co-treated with 1-Butanol] results in increased abundance of [Particulate Matter co-treated with the compound]] which results in increased expression of RPL19P9 mRNA (PMID 29432896)
- [[Gasoline co-treated with isobutyl alcohol] results in increased abundance of [Particulate Matter co-treated with the compound]] which results in increased expression of RPL21P119 mRNA (PMID 29432896)
- [[Gasoline co-treated with isobutyl alcohol] results in increased abundance of [Particulate Matter co-treated with the compound]] which results in increased expression of RPL21P16 mRNA (PMID 29432896)
- [[Gasoline co-treated with Ethanol] results in increased abundance of [Particulate Matter co-treated with the compound]] which results in increased expression of RPL21P28 mRNA (PMID 29432896)
- [[Gasoline co-treated with isobutyl alcohol] results in increased abundance of [Particulate Matter co-treated with the compound]] which results in increased expression of RPL21P28 mRNA (PMID 29432896)
- [[Gasoline co-treated with 1-Butanol] results in increased abundance of [Particulate Matter co-treated with the compound]] which results in decreased expression of RPL23P6 mRNA (PMID 29432896)
- [Gasoline results in increased abundance of [Particulate Matter co-treated with the compound]] which results in decreased expression of RPL23P6 mRNA (PMID 29432896)
- [[Gasoline co-treated with 1-Butanol] results in increased abundance of [Particulate Matter co-treated with the compound]] which results in increased expression of RPL26 mRNA (PMID 29432896)
- [[Gasoline co-treated with isobutyl alcohol] results in increased abundance of [Particulate Matter co-treated with the compound]] which results in decreased expression of RPL27 mRNA (PMID 29432896)
- [[Gasoline co-treated with Ethanol] results in increased abundance of [Particulate Matter co-treated with the compound]] which results in increased expression of RPL29P11 mRNA (PMID 29432896)
- [[Gasoline co-treated with isobutyl alcohol] results in increased abundance of [Particulate Matter co-treated with the compound]] which results in increased expression of RPL29P11 mRNA (PMID 29432896)
- [Gasoline results in increased abundance of [Particulate Matter co-treated with the compound]] which results in increased expression of RPL29P11 mRNA (PMID 29432896)
- [[Gasoline co-treated with Ethanol] results in increased abundance of [Particulate Matter co-treated with the compound]] which results in decreased expression of RPL34 mRNA (PMID 29432896)
- [[Gasoline co-treated with isobutyl alcohol] results in increased abundance of [Particulate Matter co-treated with the compound]] which results in decreased expression of RPL34 mRNA (PMID 29432896)
- [Gasoline results in increased abundance of [Particulate Matter co-treated with the compound]] which results in decreased expression of RPL34 mRNA (PMID 29432896)
- [[Gasoline co-treated with Ethanol] results in increased abundance of [Particulate Matter co-treated with the compound]] which results in increased expression of RPL36AP37 mRNA (PMID 29432896)
- [[Gasoline co-treated with isobutyl alcohol] results in increased abundance of [Particulate Matter co-treated with the compound]] which results in increased expression of RPL36AP37 mRNA (PMID 29432896)
- [[Gasoline co-treated with Ethanol] results in increased abundance of [Particulate Matter co-treated with the compound]] which results in increased expression of RPL4P5 mRNA (PMID 29432896)
- [[Gasoline co-treated with Ethanol] results in increased abundance of [Particulate Matter co-treated with the compound]] which results in increased expression of RPL6P27 mRNA (PMID 29432896)
- [[Gasoline co-treated with isobutyl alcohol] results in increased abundance of [Particulate Matter co-treated with the compound]] which results in increased expression of RPL6P27 mRNA (PMID 29432896)
- [[Gasoline co-treated with 1-Butanol] results in increased abundance of [Particulate Matter co-treated with the compound]] which results in decreased expression of RPL7L1 mRNA (PMID 29432896)
- [[Gasoline co-treated with isobutyl alcohol] results in increased abundance of [Particulate Matter co-treated with the compound]] which results in decreased expression of RPL7P22 mRNA (PMID 29432896)
- [Gasoline results in increased abundance of [Particulate Matter co-treated with the compound]] which results in increased expression of RPL7P22 mRNA (PMID 29432896)
- [[Gasoline co-treated with 1-Butanol] results in increased abundance of [Particulate Matter co-treated with the compound]] which results in decreased expression of RPL7P59 mRNA (PMID 29432896)
- [Gasoline results in increased abundance of [Particulate Matter co-treated with the compound]] which results in decreased expression of RPL7P59 mRNA (PMID 29432896)
- [[Gasoline co-treated with 1-Butanol] results in increased abundance of [Particulate Matter co-treated with the compound]] which results in decreased expression of RPLP0P10 mRNA (PMID 29432896)
- [[Gasoline co-treated with 1-Butanol] results in increased abundance of [Particulate Matter co-treated with the compound]] which results in decreased expression of RPLP0P5 mRNA (PMID 29432896)
- [[Gasoline co-treated with isobutyl alcohol] results in increased abundance of [Particulate Matter co-treated with the compound]] which results in decreased expression of RPP25L mRNA (PMID 29432896)
- [[Gasoline co-treated with 1-Butanol] results in increased abundance of [Particulate Matter co-treated with the compound]] which results in increased expression of RPS12P22 mRNA (PMID 29432896)
- [[Gasoline co-treated with 1-Butanol] results in increased abundance of [Particulate Matter co-treated with the compound]] which results in decreased expression of RPS17P16 mRNA (PMID 29432896)
- [[Gasoline co-treated with isobutyl alcohol] results in increased abundance of [Particulate Matter co-treated with the compound]] which results in decreased expression of RPS26P15 mRNA (PMID 29432896)
- [[Gasoline co-treated with isobutyl alcohol] results in increased abundance of [Particulate Matter co-treated with the compound]] which results in decreased expression of RPS26P2 mRNA (PMID 29432896)
- [[Gasoline co-treated with Ethanol] results in increased abundance of [Particulate Matter co-treated with the compound]] which results in decreased expression of RPS27 mRNA (PMID 29432896)
- [[Gasoline co-treated with 1-Butanol] results in increased abundance of [Particulate Matter co-treated with the compound]] which results in decreased expression of RPS29P9 mRNA (PMID 29432896)
- [Gasoline results in increased abundance of [Particulate Matter co-treated with the compound]] which results in decreased expression of RPS29P9 mRNA (PMID 29432896)
- [[Gasoline co-treated with 1-Butanol] results in increased abundance of [Particulate Matter co-treated with the compound]] which results in decreased expression of RPS2P20 mRNA (PMID 29432896)
- [[Gasoline co-treated with 1-Butanol] results in increased abundance of [Particulate Matter co-treated with the compound]] which results in decreased expression of RPS3AP25 mRNA (PMID 29432896)
- [[Gasoline co-treated with Ethanol] results in increased abundance of [Particulate Matter co-treated with the compound]] which results in decreased expression of RPS3AP47 mRNA (PMID 29432896)
- [[Gasoline co-treated with 1-Butanol] results in increased abundance of [Particulate Matter co-treated with the compound]] which results in increased expression of RPS6KB2 mRNA (PMID 29432896)
- [[Gasoline co-treated with isobutyl alcohol] results in increased abundance of [Particulate Matter co-treated with the compound]] which results in decreased expression of RPUSD2 mRNA (PMID 29432896)
- [[Gasoline co-treated with 1-Butanol] results in increased abundance of [Particulate Matter co-treated with the compound]] which results in decreased expression of RRAGD mRNA (PMID 29432896)
- [[Gasoline co-treated with Ethanol] results in increased abundance of [Particulate Matter co-treated with the compound]] which results in decreased expression of RRAGD mRNA (PMID 29432896)
- [[Gasoline co-treated with isobutyl alcohol] results in increased abundance of [Particulate Matter co-treated with the compound]] which results in decreased expression of RRAGD mRNA (PMID 29432896)
- [Gasoline results in increased abundance of [Particulate Matter co-treated with the compound]] which results in decreased expression of RRAGD mRNA (PMID 29432896)
- [[Gasoline co-treated with Ethanol] results in increased abundance of [Particulate Matter co-treated with the compound]] which results in decreased expression of RRP15 mRNA (PMID 29432896)
- [[Gasoline co-treated with Ethanol] results in increased abundance of [Particulate Matter co-treated with the compound]] which results in decreased expression of RXYLT1 mRNA (PMID 29432896)
- [[Gasoline co-treated with Ethanol] results in increased abundance of [Particulate Matter co-treated with the compound]] which results in decreased expression of RYK mRNA (PMID 29432896)
- [[Gasoline co-treated with isobutyl alcohol] results in increased abundance of [Particulate Matter co-treated with the compound]] which results in decreased expression of S100A10 mRNA (PMID 29432896)
- [[Gasoline co-treated with Ethanol] results in increased abundance of [Particulate Matter co-treated with the compound]] which results in increased expression of S100A14 mRNA (PMID 29432896)
- [[Gasoline co-treated with isobutyl alcohol] results in increased abundance of [Particulate Matter co-treated with the compound]] which results in increased expression of S100A14 mRNA (PMID 29432896)
- [[Gasoline co-treated with 1-Butanol] results in increased abundance of [Particulate Matter co-treated with the compound]] which results in increased expression of S100A8 mRNA (PMID 29432896)
- [[Gasoline co-treated with Ethanol] results in increased abundance of [Particulate Matter co-treated with the compound]] which results in increased expression of S100A8 mRNA (PMID 29432896)
- [[Gasoline co-treated with isobutyl alcohol] results in increased abundance of [Particulate Matter co-treated with the compound]] which results in increased expression of S100A8 mRNA (PMID 29432896)
- [Gasoline results in increased abundance of [Particulate Matter co-treated with the compound]] which results in increased expression of S100A8 mRNA (PMID 29432896)
- [[Gasoline co-treated with 1-Butanol] results in increased abundance of [Particulate Matter co-treated with the compound]] which results in increased expression of S100A9 mRNA (PMID 29432896)
- [[Gasoline co-treated with Ethanol] results in increased abundance of [Particulate Matter co-treated with the compound]] which results in increased expression of S100A9 mRNA (PMID 29432896)
- [[Gasoline co-treated with isobutyl alcohol] results in increased abundance of [Particulate Matter co-treated with the compound]] which results in increased expression of S100A9 mRNA (PMID 29432896)
- [Gasoline results in increased abundance of [Particulate Matter co-treated with the compound]] which results in increased expression of S100A9 mRNA (PMID 29432896)
- [[Gasoline co-treated with Ethanol] results in increased abundance of [Particulate Matter co-treated with the compound]] which results in increased expression of SAC3D1 mRNA (PMID 29432896)
- [[Gasoline co-treated with Ethanol] results in increased abundance of [Particulate Matter co-treated with the compound]] which results in decreased expression of SAR1B mRNA (PMID 29432896)
- [Gasoline results in increased abundance of [Particulate Matter co-treated with the compound]] which results in increased expression of SARS1 mRNA (PMID 29432896)
- [[Gasoline co-treated with 1-Butanol] results in increased abundance of [Particulate Matter co-treated with the compound]] which results in decreased expression of SC5D mRNA (PMID 29432896)
- [[Gasoline co-treated with isobutyl alcohol] results in increased abundance of [Particulate Matter co-treated with the compound]] which results in decreased expression of SC5D mRNA (PMID 29432896)
- [[Gasoline co-treated with 1-Butanol] results in increased abundance of [Particulate Matter co-treated with the compound]] which results in decreased expression of SCARA3 mRNA (PMID 29432896)
- [[Gasoline co-treated with isobutyl alcohol] results in increased abundance of [Particulate Matter co-treated with the compound]] which results in increased expression of SCARA3 mRNA (PMID 29432896)
- [Gasoline results in increased abundance of [Particulate Matter co-treated with the compound]] which results in increased expression of SCARA3 mRNA (PMID 29432896)
- [[Gasoline co-treated with isobutyl alcohol] results in increased abundance of [Particulate Matter co-treated with the compound]] which results in decreased expression of SCD mRNA (PMID 29432896)
- [[Gasoline co-treated with Ethanol] results in increased abundance of [Particulate Matter co-treated with the compound]] which results in increased expression of SCNM1 mRNA (PMID 29432896)
- [[Gasoline co-treated with 1-Butanol] results in increased abundance of [Particulate Matter co-treated with the compound]] which results in increased expression of SCYL1 mRNA (PMID 29432896)
- [[Gasoline co-treated with 1-Butanol] results in increased abundance of [Particulate Matter co-treated with the compound]] which results in increased expression of SDCBP2 mRNA (PMID 29432896)
- [[Gasoline co-treated with Ethanol] results in increased abundance of [Particulate Matter co-treated with the compound]] which affects the expression of SDCBP2 mRNA (PMID 29432896)
- [Gasoline results in increased abundance of [Particulate Matter co-treated with the compound]] which results in increased expression of SDCBP2 mRNA (PMID 29432896)
- [[Gasoline co-treated with isobutyl alcohol] results in increased abundance of [Particulate Matter co-treated with the compound]] which results in decreased expression of SDHAF2 mRNA (PMID 29432896)
- [[Gasoline co-treated with 1-Butanol] results in increased abundance of [Particulate Matter co-treated with the compound]] which results in decreased expression of SDHAF3 mRNA (PMID 29432896)
- [[Gasoline co-treated with 1-Butanol] results in increased abundance of [Particulate Matter co-treated with the compound]] which results in decreased expression of SDHAP1 mRNA (PMID 29432896)
- [[Gasoline co-treated with isobutyl alcohol] results in increased abundance of [Particulate Matter co-treated with the compound]] which results in decreased expression of SDHAP2 mRNA (PMID 29432896)
- [[Gasoline co-treated with isobutyl alcohol] results in increased abundance of [Particulate Matter co-treated with the compound]] which results in decreased expression of SDHB mRNA (PMID 29432896)
- [[Gasoline co-treated with 1-Butanol] results in increased abundance of [Particulate Matter co-treated with the compound]] which results in decreased expression of SDHDP2 mRNA (PMID 29432896)
- [Gasoline results in increased abundance of [Particulate Matter co-treated with the compound]] which results in decreased expression of SDHDP2 mRNA (PMID 29432896)
- [[Gasoline co-treated with isobutyl alcohol] results in increased abundance of [Particulate Matter co-treated with the compound]] which results in decreased expression of SEC13 mRNA (PMID 29432896)
- [[Gasoline co-treated with Ethanol] results in increased abundance of [Particulate Matter co-treated with the compound]] which results in decreased expression of SEC61G mRNA (PMID 29432896)
- [[Gasoline co-treated with isobutyl alcohol] results in increased abundance of [Particulate Matter co-treated with the compound]] which results in decreased expression of SEC61G mRNA (PMID 29432896)
- [[Gasoline co-treated with isobutyl alcohol] results in increased abundance of [Particulate Matter co-treated with the compound]] which results in decreased expression of SELS mRNA (PMID 29432896)
- [[Gasoline co-treated with isobutyl alcohol] results in increased abundance of [Particulate Matter co-treated with the compound]] which results in decreased expression of SEM1 mRNA (PMID 29432896)
- [Gasoline results in increased abundance of [Particulate Matter co-treated with the compound]] which results in increased expression of SEMA3E mRNA (PMID 29432896)
- [[Gasoline co-treated with 1-Butanol] results in increased abundance of [Particulate Matter co-treated with the compound]] which results in increased expression of SEMA4B mRNA (PMID 29432896)
- [[Gasoline co-treated with 1-Butanol] results in increased abundance of [Particulate Matter co-treated with the compound]] which results in increased expression of SEPN1 mRNA (PMID 29432896)
- [[Gasoline co-treated with isobutyl alcohol] results in increased abundance of [Particulate Matter co-treated with the compound]] which results in increased expression of SEPN1 mRNA (PMID 29432896)
- [Gasoline results in increased abundance of [Particulate Matter co-treated with the compound]] which results in increased expression of SEPN1 mRNA (PMID 29432896)
- [[Gasoline co-treated with 1-Butanol] results in increased abundance of [Particulate Matter co-treated with the compound]] which results in increased expression of SERINC2 mRNA (PMID 29432896)
- [[Gasoline co-treated with Ethanol] results in increased abundance of [Particulate Matter co-treated with the compound]] which results in increased expression of SERINC2 mRNA (PMID 29432896)
- [[Gasoline co-treated with 1-Butanol] results in increased abundance of [Particulate Matter co-treated with the compound]] which results in increased expression of SERPINA3 mRNA (PMID 29432896)
- [[Gasoline co-treated with Ethanol] results in increased abundance of [Particulate Matter co-treated with the compound]] which results in increased expression of SERPINA3 mRNA (PMID 29432896)
- [Gasoline results in increased abundance of [Particulate Matter co-treated with the compound]] which results in increased expression of SERPINA3 mRNA (PMID 29432896)
- [[Gasoline co-treated with 1-Butanol] results in increased abundance of [Particulate Matter co-treated with the compound]] which results in increased expression of SERPINB1 mRNA (PMID 29432896)
- [[Gasoline co-treated with isobutyl alcohol] results in increased abundance of [Particulate Matter co-treated with the compound]] which results in increased expression of SERPINB1 mRNA (PMID 29432896)
- [[Gasoline co-treated with 1-Butanol] results in increased abundance of [Particulate Matter co-treated with the compound]] which results in increased expression of SERPINB2 mRNA (PMID 29432896)
- [[Gasoline co-treated with Ethanol] results in increased abundance of [Particulate Matter co-treated with the compound]] which results in increased expression of SERPINB2 mRNA (PMID 29432896)
- [[Gasoline co-treated with isobutyl alcohol] results in increased abundance of [Particulate Matter co-treated with the compound]] which results in increased expression of SERPINB2 mRNA (PMID 29432896)
- [Gasoline results in increased abundance of [Particulate Matter co-treated with the compound]] which results in increased expression of SERPINB2 mRNA (PMID 29432896)
- [[Gasoline co-treated with Ethanol] results in increased abundance of [Particulate Matter co-treated with the compound]] which results in increased expression of SERPINB3 mRNA (PMID 29432896)
- [[Gasoline co-treated with 1-Butanol] results in increased abundance of [Particulate Matter co-treated with the compound]] which results in increased expression of SERPINB5 mRNA (PMID 29432896)
- [Gasoline results in increased abundance of [Particulate Matter co-treated with the compound]] which results in increased expression of SERPINB5 mRNA (PMID 29432896)
- [[Gasoline co-treated with 1-Butanol] results in increased abundance of [Particulate Matter co-treated with the compound]] which results in increased expression of SERPINE1 mRNA (PMID 29432896)
- [[Gasoline co-treated with isobutyl alcohol] results in increased abundance of [Particulate Matter co-treated with the compound]] which results in increased expression of SERPINE1 mRNA (PMID 29432896)
- [[Gasoline co-treated with 1-Butanol] results in increased abundance of [Particulate Matter co-treated with the compound]] which results in increased expression of SERPINE2 mRNA (PMID 29432896)
- [[Gasoline co-treated with 1-Butanol] results in increased abundance of [Particulate Matter co-treated with the compound]] which results in increased expression of SFN mRNA (PMID 29432896)
- [[Gasoline co-treated with Ethanol] results in increased abundance of [Particulate Matter co-treated with the compound]] which results in increased expression of SFN mRNA (PMID 29432896)
- [[Gasoline co-treated with isobutyl alcohol] results in increased abundance of [Particulate Matter co-treated with the compound]] which results in increased expression of SFN mRNA (PMID 29432896)
- [[Gasoline co-treated with 1-Butanol] results in increased abundance of [Particulate Matter co-treated with the compound]] which results in decreased expression of SFTA1P mRNA (PMID 29432896)

Compound: Polycyclic Aromatic Hydrocarbons (MeSH D011084)
